Dap (MGI:MGI:1918190)
GO-CAM causal activity model. Organism: Mus musculus.

Annotated activities:
- Dap acts causally upstream of or within apoptotic process [sequence orthology: GO_REF:0000008]
Other statements:
- Dap has no recorded location [no data found: GO_REF:0000015]